RbsR regulon
Citrobacter koseri ATCC BAA-895, RegPrecise 3

Biological process: Ribose utilization
Effector: Ribose
Regulator family: LacI
Regulator locus tag: CKO_00093
Regulog: RbsR - Enterobacteriales
Regulator type: Transcription factor
Regulation mode: repressor
Size: 6 genes in 1 operons
Method: comparative genomics reconstruction; positions are relative to the first gene's start codon

Regulated operons:
Operon rbsD-rbsA-rbsC-rbsB-rbsK-rbsR
  Site: CCAGCGAAACGTTTCGCTAG at -155 (score 7.1)
  rbsD (CKO_00088): D-ribose pyranase (D-ribose mutarotase) (EC 5.5.1.n1)
  rbsA (CKO_00089): Ribose ABC transport system, ATP-binding protein RbsA (TC 3.A.1.2.1)
  rbsC (CKO_00090): Ribose ABC transport system, permease protein RbsC (TC 3.A.1.2.1)
  rbsB (CKO_00091): Ribose ABC transport system, periplasmic ribose-binding protein RbsB (TC 3.A.1.2.1)
  rbsK (CKO_00092): Ribokinase (EC 2.7.1.15)
  rbsR (CKO_00093): Transcriptional repressor of ribose utilization, LacI family
